Target: P2X7
Class: ligand-gated ion channel
Family: P2X receptors
Genes: human P2RX7; mouse P2rx7; rat P2rx7

Ligands:
1. Endogenous: ATP (agonist; pEC50 3.1; human; PMID 12213051)
2. Approved drug: clemastine (allosteric modulator, positive; human; PMID 21262970)
3. Approved drug: ivermectin (allosteric modulator, positive; human; PMID 22506590)
4. Approved drug: polymyxin B (allosteric modulator, positive; human; PMID 15383600)
5. BzATP (agonist; pEC50 4.0; mouse; PMID 19558545)
6. BzATP (agonist; pEC50 5.3; human; PMID 19558545)
7. BzATP (agonist; pEC50 5.0; rat; PMID 19558545)
8. AZ10606120 (allosteric modulator, negative; human; PMID 18071294)
9. AZ11645373 (allosteric modulator, negative, selective; human; PMID 17031385, 19309360)
10. GSK1482160 (allosteric modulator, binding; pKd 8.9; human; PMID 27765863)
11. GSK1482160 (allosteric modulator, negative; pIC50 6.5; rat; Reversible negative allosteric modulator; PMID 20673717)
12. GSK1482160 (allosteric modulator, negative; pIC50 8.5; human; Reversible negative allosteric modulator.; PMID 20673717)
13. GW791343 (allosteric modulator, negative; human; PMID 18071294, 18660826)
14. GW791343 (allosteric modulator, positive; rat; PMID 18071294, 18660826)
15. KN62 (allosteric modulator, negative; human; PMID 15210579, 9113369)
16. LL-37 [CAMP] (allosteric modulator, positive; human; PMID 18765670)
17. chelerythrine (allosteric modulator, negative, selective; pIC50 5.2; human; PMID 15210579)
18. A438079 (antagonist, non-selective; pIC50 6.9; human; PMID 17471177)
19. A740003 (antagonist, non-selective; pIC50 7.4; human; PMID 16982702)
20. A804598 (antagonist, non-selective; pIC50 8.0; human)
21. A839977 (antagonist, non-selective; pIC50 7.7; human; PMID 17471177, 19558545, 19464323)
22. AZ10606120 (antagonist; pKd 8.7; rat; PMID 18071294)
23. AZ10606120 (antagonist; pKd 8.9; human; PMID 18071294)
24. AZ11657312 (salt free) (antagonist; pA2 7.8; rat)
25. AZ11657312 (salt free) (antagonist; pA2 6.1; human)
26. GSK1370319A (antagonist; pIC50 6.3; human; PMID 31525963)
27. GSK1482160 (antagonist; pIC50 6.9; human; PMID 31525963)
28. ITH15004 (antagonist; pIC50 5.1; human; PMID 33560845)
29. JNJ-47965567 (antagonist; pIC50 8.3; human; PMID 23889535)
30. JNJ-47965567 (antagonist, selective; pKi 7.9; human; PMID 23889535)
31. PF-04905428 (antagonist; human; PMID 21565499)
32. brilliant blue G (antagonist, non-selective; pIC50 8.0; human; PMID 10860929)
33. compound 16i [PMID: 31525963] (antagonist; pIC50 6.6; human; PMID 31525963)
34. decavanadate (antagonist, non-selective; pA2 7.4; human; pA2 = 7.4; PMID 16487507)
35. oxidised ATP (antagonist, irreversible inhibition; pIC50 3.5; mouse; PMID 8463330)